Lpi-1
Type: synthetic organic

Targets:
1. large tumor suppressor kinase 1 [LATS1] (inhibitor, binding; pKd 6.6; human)
2. large tumor suppressor kinase 1 [LATS1] (inhibitor, inhibition; pIC50 8.4; human)
3. large tumor suppressor kinase 2 [LATS2] (inhibitor, binding; pKd 6.9; human)
4. large tumor suppressor kinase 2 [LATS2] (inhibitor, inhibition; pIC50 8.9; human)